Siroheme biosynthesis in Priestia megaterium (Bacillus megaterium)

Class: Porphyrin-containing compound metabolism

Sub-pathway: precorrin-2 from uroporphyrinogen III
Step 1 of 1: Uroporphyrinogen-III C-methyltransferase, gene cobA, UniProt P29928, EC 2.1.1.107
  uroporphyrinogen III + 2 S-adenosyl-L-methionine => precorrin-2 + 2 S-adenosyl-L-homocysteine + H(+) [RHEA:32459] PMID:1906874
  Regulation: SUMT exhibits a substrate inhibition phenomenon at uroporphyrinogen III concentrations above 0.5 uM; this property might play a regulatory role in cobalamin biosynthesis.
  Evidence for the pathway: curator inference (PMID:1906874)

Sub-pathway: sirohydrochlorin from precorrin-2
Step 1 of 1: Precorrin-2 dehydrogenase, gene sirC, UniProt P61818, EC 1.3.1.76
  precorrin-2 + NAD(+) = sirohydrochlorin + NADH + 2 H(+) [RHEA:15613] PMID:12408752, PMID:18588505
  Function: Catalyzes the dehydrogenation of precorrin-2 to form sirohydrochlorin which is used as a precursor in both siroheme biosynthesis and in the anaerobic branch of adenosylcobalamin biosynthesis. It is unable to oxidize precorrin-3.

Sub-pathway: siroheme from sirohydrochlorin
Step 1 of 1: Sirohydrochlorin ferrochelatase, gene sirB, UniProt P61817, EC 4.99.1.4
  siroheme + 2 H(+) = sirohydrochlorin + Fe(2+) [RHEA:24360]
